A compound

Properties
  Formula: C14H12O2
  Exact mass: 212.0837
  Mol weight: 212.24

Reactions
  this compound <=> 2 Benzaldehyde (R00027, EC 4.1.2.38)

Name of this compound: Benzoin
KEGG compound C01408
Also called: 2-Hydroxy-1,2-diphenylethanone; Benzoin tincture

Cross-references
  CAS: 119-53-9
  PubChem: 4597
  ChEBI: 17682
  J-GLOBAL: J20.621K
